Vitamin B6 metabolism in Yarrowia lipolytica
Subsystem of iYali, a genome-scale metabolic model of Yarrowia lipolytica. It holds 8 reactions and 4 genes.

- 4-(phosphonooxy)-L-threonine + H2O => 4-hydroxy-L-threonine + phosphate in the cytoplasm. 4-hydroxy-L-threonine synthase (EC 4.2.3.1), encoded by YALI0F23221g. PMID 8082795. KEGG R05086. Reaction included due to bidirectional BLAST with S. cerevisiae gene, added by getModelFromHomology
- 3-phospho-hydroxypyruvate + L-glutamate => 2-oxoglutarate + 3-phospho-serine in the cytoplasm. phosphoserine transaminase (EC 2.6.1.52), encoded by YALI0F06468g. PMID 8017107. KEGG R04173. Reaction included due to orthology and bidirectional BLAST with S. cerevisiae gene, added by getModelFromHomology
- H2O + oxygen + pyridoxamine 5'-phosphate => ammonium + hydrogen peroxide + pyridoxal 5'-phosphate in the cytoplasm. pyridoxamine 5'-phosphate oxidase (EC 1.4.3.5), encoded by YALI0D14322g. Reaction included due to orthology and bidirectional BLAST with S. cerevisiae gene, added by getModelFromHomology
- oxygen + pyridoxine 5'-phosphate <=> hydrogen peroxide + pyridoxal 5'-phosphate in the cytoplasm. pyridoxine 5'-phosphate oxidase (EC 1.4.3.5), encoded by YALI0D14322g. KEGG R00278. Reaction included due to orthology and bidirectional BLAST with S. cerevisiae gene, added by getModelFromHomology
- oxygen + pyridoxine => hydrogen peroxide + pyridoxal in the cytoplasm. pyridoxine oxidase (EC 1.4.3.5), encoded by YALI0D14322g. KEGG R01711. Reaction included due to orthology and bidirectional BLAST with S. cerevisiae gene, added by getModelFromHomology
- ammonium + 2 H2O + 0.5 oxygen + pyridoxal => 2 hydrogen peroxide + pyridoxamine in the cytoplasm. pyridoxal oxidase (EC 1.4.3.5), encoded by YALI0D14322g. Reaction included due to orthology and bidirectional BLAST with S. cerevisiae gene, added by getModelFromHomology
- H2O + O-phospho-L-homoserine => L-threonine + phosphate in the cytoplasm. threonine synthase (EC 4.2.3.1), encoded by YALI0F23221g. PMID 8082795. KEGG R01466. Reaction included due to bidirectional BLAST with S. cerevisiae gene, added by getModelFromHomology
- ATP + pyridoxine => ADP + H+ + pyridoxine 5'-phosphate in the cytoplasm. pyridoxine kinase (EC 2.7.1.35), encoded by YALI0A08668g. Reaction included due to orthology and bidirectional BLAST with S. cerevisiae gene, added by getModelFromHomology